MNXR193937: reaction in the MetaNetX namespace

Reaction: streptorubin B + Acceptor + 2 H2O = undecylprodigiosin + a reduced two electron carrier + O2
Not balanced or not checked.
Compounds:
- streptorubin B (MNXM1132946; metacycM:CPD1A0-6177), C25H33N3O, charge 0, SMILES CCCC[C@H]1CCCCCCC2=CC1=C(/C=C1\N=C(C3=CC=CN3)C=C1OC)N2
- Acceptor (MNXM8975; keggC:C00028)
- H2O (WATER; mnx:WATER), H2O, charge 0, SMILES [H]O[H]
- undecylprodigiosin (MNXM1364544; chebi:29702), C25H35N3O, charge 0, SMILES CCCCCCCCCCCC1=CC=C(/C=C2\N=C(C3=CC=CN3)C=C2OC)N1
- a reduced two electron carrier (MNXM36; metacycM:Donor-H2), H4*, charge 0, SMILES [H][*]([H])([H])[H]
- O2 (MNXM735438; chebi:15379), O2, charge 0, SMILES O=O

The same reaction in each source database:
- MetaCyc RXN1A0-6102: undecylprodigiosin + dioxygen + a reduced two electron carrier => streptorubin B + 2 H2O + an oxidized electron carrier
